# ACSL5
Type: protein
Organism: Homo sapiens
Identifier: Q9ULC5
Protein name: Long-chain-fatty-acid--CoA ligase 5

Targets:
1. ACSL5 up-regulates the quantity of long-chain fatty acyl-CoA(4-) (small molecule) by chemical modification. PMID 24269233
2. ACSL5 down-regulates the quantity of long-chain fatty acid anion (small molecule) by chemical modification. PMID 24269233